butyl phosphorotrithioate
Mus musculus, Comparative Toxicogenomics Database, MeSH C006863

Butyl phosphorotrithioate results in decreased activity of protein:
- Cnr1 (PMID 12243867)
- Faah (PMID 11350214)

Interactions in context:
- butyl phosphorotrithioate inhibits the reaction [CP 55244 binds to CNR1 protein] (PMID 12243867)
- butyl phosphorotrithioate binds to and results in increased activity of NR1I3 protein (PMID 18832183)
- butyl phosphorotrithioate inhibits the reaction [Androstane-3,17-diol binds to and results in decreased activity of NR1I3 protein] (PMID 18832183)
